Reaction: 4'-Formyl-4'-Methyl-5'-Cholesta-8-En-3'-Ol + NADP(+) + 2 H2O = 4'-Hydroxymethyl-4'-Methyl-5'-Cholesta-8-En-3'-Ol + O2 + NADPH
Not balanced or not checked.
Compounds:
- 4'-Formyl-4'-Methyl-5'-Cholesta-8-En-3'-Ol (MNXM1092231; biggM:M00958)
- NADP(+) (MNXM5; chebi:58349), C21H25N7O17P3, charge -3, SMILES NC(=O)C1=CC=C[N+]([C@@H]2O[C@H](COP(=O)([O-])OP(=O)([O-])OC[C@H]3O[C@@H](N4C=NC5=C4N=CN=C5N)[C@H](OP(=O)([O-])[O-])[C@@H]3O)[C@@H](O)[C@H]2O)=C1
- H2O (WATER; mnx:WATER), H2O, charge 0, SMILES [H]O[H]
- 4'-Hydroxymethyl-4'-Methyl-5'-Cholesta-8-En-3'-Ol (MNXM1092234; biggM:M00962)
- O2 (MNXM735438; chebi:15379), O2, charge 0, SMILES O=O
- NADPH (MNXM738702; chebi:57783), C21H26N7O17P3, charge -4, SMILES NC(=O)C1=CN([C@@H]2O[C@H](COP(=O)([O-])OP(=O)([O-])OC[C@H]3O[C@@H](N4C=NC5=C4N=CN=C5N)[C@H](OP(=O)([O-])[O-])[C@@H]3O)[C@@H](O)[C@H]2O)C=CC1

The same reaction in each source database:
- BiGG: 2 H2O H2O + Nicotinamide adenine dinucleotide phosphate + 4'-Formyl-4'-Methyl-5'-Cholesta-8-En-3'-Ol = H+ + Nicotinamide adenine dinucleotide phosphate - reduced + O2 O2 + 4'-Hydroxymethyl-4'-Methyl-5'-Cholesta-8-En-3'-Ol

Names: Methylsterol Monooxygenase

Source identifiers: BiGG HMR_1544
MetaNetX MNXR158419
